# Fexaramine
KEGG compound C15649

Properties
* Formula: C32H36N2O3
* Exact mass: 496.2726
* Mol weight: 496.64

Cross-references
* CAS: 574013-66-4
* PubChem: 17396639
* NIKKAJI: J2.795.664E
